Drug: Benzgalantamine gluconate (USAN)
KEGG drug D12931
Also called: Zunveyl (TN)

[Properties]
- Formula: C24H25NO4. C6H12O7
- Exact mass: 587.2367
- Mol weight: 587.61

[Efficacy]
- Dementia therapeutic agent, Acetylcholinesterase inhibitor

[Diseases]
- Dementia of the Alzheimer's type

[Targets]
- ACHE

[Pathways of the targets]
- Glycerophospholipid metabolism (hsa00564)
- Cholinergic synapse (hsa04725)

[Class]
- Neuropsychiatric agent
- DG01595  Cholinesterase inhibitor
- DG01593  Acetylcholinesterase inhibitor
- DG01968  Antidementia agent

[Classification]
- Anatomical Therapeutic Chemical (ATC) classification > N NERVOUS SYSTEM > N06 PSYCHOANALEPTICS > N06D ANTI-DEMENTIA DRUGS > N06DA Anticholinesterases > N06DA06 Benzgalantamine
- USP drug classification > Antidementia Agents > Cholinesterase Inhibitors > Benzgalantamine
- Drug groups > Neuropsychiatric agent > DG01595  Cholinesterase inhibitor > DG01593  Acetylcholinesterase inhibitor > DG03314  Benzgalantamine
- Drug groups > Neuropsychiatric agent > DG01968  Antidementia agent > DG03314  Benzgalantamine
- Drug classes > Neuropsychiatric agent > DG01968  Antidementia agent
- Target-based classification of drugs > Enzymes > Hydrolases (EC3) > Carboxylic-ester hydrolases > ACHE

[Comment]
- Treatment of Alzheimer's disease and memory/ cognitive impairment
- ATC code: N06DA06
- Chemical structure group: DG03314
- Product (DG03314): D12931<US>

[Cross-references]
- CAS: 1542321-58-3
- PubChem: 497621344
